EC 1.14.15.15: cholestanetriol 26-monooxygenase (BRENDA) (part 1 of 2)
Synonyms: 5beta-cholestane-3 alpha,7alpha,12alpha,26-tetrol dehydrogenase, 5beta-cholestane-3 alpha,7alpha,12alpha-triol-26-al oxidoreductase, 5beta-cholestane-3alpha,7alpha,12alpha-triol 26-hydroxylase, 5beta-cholestane-3alpha,7alpha,12alpha-triol 27-monooxygenase, 5beta-cholestane-3alpha,7alpha,12alpha-triol hydroxylase, cholestanetriol 26-hydroxylase, cholestanetriol 27-hydroxylase, cholesterol C-26 hydroxylase, cholesterol hydroxylase, CYP125A4, CYP27, CYP27A, CYP27A1, cytochrome P-450 sterol 26-hydroxylase, cytochrome P-450A, cytochrome P450 125A4, cytochrome P450 27A, cytochrome P450c27, dehydrogenase, cholestanetetrol 26-, hydroxylase, 5beta-cholestane-3alpha,7alpha,12alpha-triol, More, oxygenase, cholestanetriol 26-mono-, P450 27A1, sterol 27-hydroxylase, TEHC-NAD oxidoreductase, vitamin D3 25-hydroxylase
BRENDA pathways: bile acid biosynthesis, neutral pathway; vitamin D3 metabolism
KEGG pathways: Primary bile acid biosynthesis
MetaCyc pathways: bile acid biosynthesis, neutral pathway

Protein in Rattus norvegicus: studied in [Masui 1966, Taniguchi 1973, Okuda 1977a, Okuda 1977b, Sato 1977, Atsuta 1982, Hansson 1981, Atsuta 1978, Ohyama 1991, Akiyoshi-Shibata 1991, Usui 1990]; both alcohol:NAD+ oxidoreductase activity, EC 1.1.1.1, and 5beta-cholestane-3alpha,7alpha,12alpha,26-tetraol:NAD+ 26-oxidoreductase activity, EC 1.1.1.161, are catalyzed by the same active side of the same enzyme protein [Okuda 1968a]; male wistar rat [Okuda 1968b]; female rat [Okuda 1988]; male Sprague Dawley, cholestryamine-treated rats [Thompson 1985]; Sprague-Dawley rats [Gilardi 2009]; Cyp27a1 (P17178) (gene CYP27A1) [Fedorova 2015]
Natural substrates and products in Rattus norvegicus: 5beta-cholestane-3alpha,7alpha,12alpha,26-tetraol + reduced adrenodoxin + O2 <=> 3alpha,7alpha,12alpha-trihydroxy-5beta-cholestan-26-al + oxidized adrenodoxin + H2O [Masui 1966]; 5beta-cholestane-3alpha,7alpha,12alpha,26-tetraol + reduced adrenodoxin + O2 -> 3alpha,7alpha,12alpha-trihydroxy-5beta-cholestan-26-al + oxidized adrenodoxin + H2O [Okuda 1968a]; 5beta-cholestane-3alpha,7alpha,12alpha-triol + reduced adrenodoxin + O2 -> ? (conversion of cholesterol to cholic acid) [Okuda 1968b]; 5beta-cholestane-3alpha,7alpha,12alpha-triol + reduced adrenodoxin + O2 -> ? [Taniguchi 1973]; 5beta-cholestane-3alpha,7alpha,12alpha-triol + reduced adrenodoxin + O2 -> ? (mitochondrial cytochrome P450 forms a complex with the substrate) [Okuda 1977b]; 5beta-cholestane-3alpha,7alpha,12alpha-triol + reduced adrenodoxin + O2 -> ? (metabolism of cholesterol) [Thompson 1985]; 5beta-cholestane-3alpha,7alpha,12alpha-triol + reduced adrenodoxin + H+ + O2 -> (25R)-5beta-cholestane-3alpha,7alpha,12alpha,26-tetraol + oxidized adrenodoxin + H2O [Gilardi 2009]; sterol 27-hydroxylase is regulated by liver X receptor signaling, overview [Gilardi 2009]
Substrates and products in Rattus norvegicus: 5beta-cholestane-3alpha,7alpha,12alpha-triol + reduced adrenodoxin + O2 -> 5beta-cholestane-3alpha,7alpha,12alpha,27-tetrol + oxidized adrenodoxin + H2O [Okuda 1968b, Okuda 1977b, Sato 1977, Atsuta 1982, Okuda 1988, Thompson 1985, Ohyama 1991, Akiyoshi-Shibata 1991, Usui 1990]; 5beta-cholestane-3alpha,7alpha,12alpha-triol + reduced adrenodoxin + O2 -> 5beta-cholestane-3alpha,7alpha,12alpha,27-tetrol + oxidized adrenodoxin + H2O (isocitrate can act as electron donor) [Taniguchi 1973, Okuda 1977a]; 5beta-cholestane-3alpha,7alpha,12alpha-triol + reduced adrenodoxin + O2 -> 5beta-cholestane-3alpha,7alpha,12alpha,27-tetrol + oxidized adrenodoxin + H2O (mitochondrial enzyme is specific for 26-hydroxylation whereas the reaction with the microsomal enzyme hydroxylates at position 23, 24, 25 and 26) [Taniguchi 1973]; 5beta-cholestane-3alpha,7alpha-diol + reduced adrenodoxin + O2 -> ? [Atsuta 1982, Okuda 1988, Ohyama 1991]; 5beta-cholestane-3alpha-ol + reduced adrenodoxin + O2 -> ? [Atsuta 1982]; cholesterol + reduced adrenodoxin + O2 -> ? [Okuda 1988]; 5beta-cholestane-3alpha,7alpha,12alpha-triol + reduced adrenodoxin + O2 -> 5beta-cholestane-3alpha,7alpha,12alpha,27-tetrol + oxidized adrenodoxin + H2O (microsomal enzyme also catalyzes 25-hydroxylation of 5beta-cholestane-3alpha,7 alpha,12alpha-triol) [Hansson 1981]; 1alpha-hydroxyvitamin D3 + reduced adrenodoxin + O2 -> 1alpha,25-dihydroxyvitamin D3 + oxidized adrenodoxin + H2O (25-hydroxylation) [Ohyama 1991, Akiyoshi-Shibata 1991, Usui 1990]
Cofactors in Rattus norvegicus: NAD+ [Masui 1966]; NADH [Masui 1966]; NADPH [Okuda 1968b, Taniguchi 1973, Sato 1977, Atsuta 1978, Gilardi 2009]; cytochrome P450 (possible function of a cytochrome-P450-like entity in the intramitochondrial 26-hydroxylase system) [Taniguchi 1973]; cytochrome P450 (involvement of a cytochrome-P450-dependent monooxygenase in the 26-hydroxylation of 5beta-cholestane-3alpha,7alpha,12alpha-triol) [Okuda 1977a]; cytochrome P450 (mitochondrial cytochrome-P450 forms an enzyme-substrate complex with 5beta-cholestane-3alpha,7alpha,12alpha-triol with Km value very similar to the Km value of 26-hydroxylation) [Okuda 1977b]; cytochrome P450 (inner mitochondrial membrane houses a species of cytochrome-P450 functional in 5beta-cholestane-3alpha,7alpha,12alpha-triol 26-hydroxylation) [Sato 1977]; cytochrome P450 [Okuda 1988]; ATP (peroxisomal and mitochondrial enzyme require ATP) [Thompson 1985]
Metals and ions in Rattus norvegicus: Mg2+ (peroxisomal and mitochondrial enzyme requires Mg2+) [Thompson 1985]
Activators (+) in Rattus norvegicus: astrocyte-restricted upregulation of Cyp27a1 due to to differential expression of transcriptional co-activators, increase of enzyme mRNA and protein levels in treated astrocytes is paralleled by transactivation of the proximal Cyp27a1 promoter in transfected astrocytes [Gilardi 2009]
Inhibitors (-) in Rattus norvegicus: CO (at a CO:O2 ratio of 0.75 hydroxylation reaction is undetectable) [Taniguchi 1973]; dicoumarol (10% inhibition at 0.05 mM) [Taniguchi 1973]; p-chloromercuriphenyl sulfonate (80% inhibition at 0.1 mM) [Taniguchi 1973]; Phenyl isocyanide (70% inhibition at 0.1 mM) [Taniguchi 1973]; CO (inhibition maximally reversed by monochromatic light of 450 nm) [Okuda 1977a]; CO (62% inhibition at 25%O2/75%CO) [Sato 1977]; 5beta-cholestane-3alpha,7alpha,12alpha-triol (inhibits 5beta-cholestane-3alpha,7alpha-diol 27-monooxygenase activity) [Atsuta 1982]; 5beta-cholestane-3alpha,7alpha-diol (inhibits 5beta-cholestane-3alpha,7alpha,12alpha-triol 27-monooxygenase activity only slightly) [Atsuta 1982]; Ca2+ (complete inhibition at 1 mM) [Atsuta 1982]; Metyrapone (slight inhibition of 27-monooxygenase) [Atsuta 1982]; p-chloromercuribenzoate (complete inhibition at 1 mM) [Atsuta 1982]; Phenyl isocyanide (complete inhibition at 1 mM) [Atsuta 1982]; 7,8-Benzoflavone (68% inhibition at 0.04 mM) [Okuda 1988]; Aminoglutethimide (slight inhibition) [Okuda 1988]; CO [Okuda 1988]; p-chloromercuribenzoate (complete inhibition at 0.08 mM) [Okuda 1988]; 1alpha-hydroxyvitamin D3 (competes with 5beta-cholestane-3alpha,7alpha,12alpha-triol) [Ohyama 1991]; 5beta-cholestane-3alpha,7alpha,12alpha-triol (competes with 1alpha-hydroxyvitamin D3) [Ohyama 1991]; N-bromosuccinimide (50% loss of activity at 0.1 mM) [Ohyama 1991]
Ki in Rattus norvegicus: 0.004 mM for 5beta-cholestane-3alpha,7alpha,12alpha-triol [Atsuta 1982, Ohyama 1991]
KM in Rattus norvegicus: 0.05 mM for 5beta-cholestane-3alpha,7alpha,12alpha-triol [Okuda 1968b]; 0.01-0.02 mM for O2 [Taniguchi 1973]; 0.06 mM for 5beta-cholestane-3alpha,7alpha,12alpha-triol [Taniguchi 1973]; 0.0045 mM for 5beta-cholestane-3alpha,7alpha,12alpha-triol [Atsuta 1982]; 0.01 mM for 5beta-cholestane-3alpha,7alpha-diol [Atsuta 1982]; 0.0063 mM for 5beta-cholestane-3alpha,7alpha,12alpha-triol [Okuda 1988]
kcat in Rattus norvegicus: 0.0117 s-1 for cholesterol [Okuda 1988]; 0.217 s-1 for 5beta-cholestane-3alpha,7alpha-diol [Okuda 1988, Ohyama 1991]; 0.592 s-1 for 5beta-cholestane-3alpha,7alpha,12alpha-triol [Okuda 1988]; 0.0233 s-1 for 1alpha-hydroxyvitamin D3 [Ohyama 1991]; 0.6 s-1 for 5beta-cholestane-3alpha,7alpha,12alpha-triol [Ohyama 1991]; 0.00233 s-1 for 1alpha-hydroxyvitamin D3 [Akiyoshi-Shibata 1991]; 0.333 s-1 for 5beta-cholestane-3alpha,7alpha,12alpha-triol [Akiyoshi-Shibata 1991]
Specific activity in Rattus norvegicus: 0.431 µmol/min/mg [Okuda 1988]; 0.00233 µmol/min/mg (1alpha-hydroxyvitamin D3 as substrate) [Ohyama 1991]; 0.114 µmol/min/mg (5beta-cholestane-3alpha,7alpha,12alpha-triol as substrate) [Ohyama 1991]
Function in Rattus norvegicus: malfunction (enzyme deficiency causes a disease characterized by progressive neurologic impairment. Impairment of CYP27 activity in astrocytes may alter critical features of the astrocytes, from the handling and delivery of cholesterol to neurons to the release of signaling molecules) [Gilardi 2009]; metabolism (the enzyme is involved in cholesterol handling and metabolism) [Gilardi 2009]; physiological function (pathophysiological role of CYP27A1 in the CNS) [Gilardi 2009]; malfunction (post-transcriptional silencing of the CYP27A1 gene in rat adrenocortical cells reduces the expression of CYP27A1 mRNA by 70%, reduces total bile acids by 2fold, and marinobufagenin levels by 67% when compared with nontreated cells or cells transfected with nontargeting siRNA) [Fedorova 2015]; metabolism (the enzyme initiates the biosynthesis of bile acids, pathway overview) [Fedorova 2015]; physiological function (bioactive steroid marinobufagenin, an endogenous Na/K-ATPase bufadienolide inhibitor that is synthesized by adrenocortical and placental cells, is derived from cholesterol through the traditional steroidogenesis pathway initiated by enzyme CYP11A1, and via the acidic bile acid pathway, which is controlled by enzyme CYP27A1) [Fedorova 2015]
Expression in Rattus norvegicus: up-regulated (astrocyte-restricted upregulation of Cyp27a1 due to to differential expression of transcriptional co-activators, increase of enzyme mRNA and protein levels in treated astrocytes is paralleled by transactivation of the proximal Cyp27a1 promoter in transfected astrocytes) [Gilardi 2009]; up-regulated (in vivo, in a high-salt administration experiment, male and female Dahl salt-sensitive rats become hypertensive after 4 weeks on a high-NaCl diet, their plasma marinobufagenin levels double, and adrenocortical CYP27A1 mRNA and protein increase 1.6fold and 2.0fold, respectively) [Fedorova 2015]
Localisation in Rattus norvegicus: mitochondrion [Okuda 1968b, Okuda 1977a, Okuda 1977b, Okuda 1988, Thompson 1985, Atsuta 1978, Ohyama 1991, Akiyoshi-Shibata 1991, Usui 1990, Fedorova 2015]; mitochondrial membrane (inner membrane-matrix) [Taniguchi 1973]; only the mitochondrial hydroxylase system is specific for C-26 position, the microsomal system is unspecific for C-26 position but rather more active for other adjacent positions [Taniguchi 1973]; mitochondrial membrane [Sato 1977, Atsuta 1982]; microsome [Thompson 1985, Hansson 1981]; peroxisome [Thompson 1985]
Source tissue in Rattus norvegicus: liver [Masui 1966, Okuda 1968a, Okuda 1968b, Taniguchi 1973, Okuda 1977a, Okuda 1977b, Sato 1977, Atsuta 1982, Okuda 1988, Thompson 1985, Hansson 1981, Atsuta 1978, Ohyama 1991, Akiyoshi-Shibata 1991, Usui 1990, Fedorova 2015]; astrocyte (primary astrocytes express different sterol hydroxylases and are able to uptake exogenous 27-hydroxycholesterol) [Gilardi 2009]; brain (Cyp27a1 is expressed in all the cell types but at highest levels in microglia) [Gilardi 2009]; central nervous system (expression pattern of Cyp27a1 and other related genes in primary cultures of glia and neurons) [Gilardi 2009]; hippocampus [Gilardi 2009]; microglia [Gilardi 2009]; neuron [Gilardi 2009]; adrenal gland [Fedorova 2015]; adrenocortical cell [Fedorova 2015]; placenta [Fedorova 2015]; trophoblast [Fedorova 2015]
Variants in Rattus norvegicus: silencing of gene CYP27A1 by targeting siRNA [Fedorova 2015]
Molecular weight in Rattus norvegicus: 52500 Da (SDS-PAGE) [Okuda 1988, Usui 1990]
pH optimum in Rattus norvegicus: 7 [Okuda 1968b]; 7.7 [Atsuta 1982]; 7.8 [Okuda 1988]
pH range in Rattus norvegicus: 6.5-8 (27-hydroxylation) [Atsuta 1982]
Temperature optimum in Rattus norvegicus: 37 °C (assay at) [Masui 1966]
Thermal stability in Rattus norvegicus: 45 °C (90% loss of activity after 2 min) [Ohyama 1991]
Storage in Rattus norvegicus: -70°C, no loss of activity for 5 months [Sato 1977]
Cloning in Rattus norvegicus: CYP27 expression analysis in the brain [Gilardi 2009]; gene CYP27A1, quantitative real-time PCR enzyme expression analysis [Fedorova 2015]
Purification in Rattus norvegicus: partial [Masui 1966, Sato 1977]; partial purification of a ferredoxin-like iron-sulfur protein and a NADPH-ferredoxin reductase which are functional for 26-hydroxylation when reconstituted with partially purified liver mitochondrial cytochrome P-450 [Atsuta 1978]
Names used in Rattus norvegicus: 5beta-cholestane-3alpha,7alpha,12alpha-triol 27-monooxygenase (enzyme was renamed into 27-monooxygenase because it hydroxylates the methyl group in position 27) [Atsuta 1982]; CYP27 [Gilardi 2009]; sterol 27-hydroxylase [Gilardi 2009]; CYP27A1 [Fedorova 2015]

Protein in Homo sapiens: both alcohol:NAD+ oxidoreductase activity, EC 1.1.1.1, and 5beta-cholestane-3alpha,7alpha,12alpha,26-tetraol:NAD+ 26-oxidoreductase activity, EC 1.1.1.161, are catalyzed by the same active side of the same enzyme protein [Okuda 1983]; studied in [Pikuleva 2001, Pettersson 2008, Tang 2008, Pou 2008, Pikuleva 2008, Endo-Umeda 2013]; gene CYP27A1 [Nozue 2010, Schneider 2010]; CYP27A1 (Q02318) (gene CYP27A1) [Ehrhardt 2016, Fedorova 2015, Voegeli 2013]
Natural substrates and products in Homo sapiens: 5beta-cholestane-3alpha,7alpha,12alpha,26-tetraol + reduced adrenodoxin + O2 -> 3alpha,7alpha,12alpha-trihydroxy-5beta-cholestan-26-al + oxidized adrenodoxin + H2O [Okuda 1983]; 5beta-cholestane-3alpha,7alpha,12alpha-triol + reduced adrenodoxin + O2 -> (25R)-5beta-cholestane-3alpha,7alpha,12alpha,26-tetraol + oxidized adrenodoxin + H2O [Pikuleva 2001]; cholesterol + reduced adrenodoxin + O2 -> 27-hydroxycholesterol + oxidized adrenodoxin + H2O [Pikuleva 2001, Voegeli 2013]; (24S)-3beta-hydroxy-24-methyl-5alpha-cholesta-8(14),22-dien-15-one + reduced adrenodoxin + H+ + O2 -> ? (the substrate is a potential drug for lowering cholesterol in the treatment and/or prevention of coronary artery disease, but it is rapidly metabolized in the liver) [Pettersson 2008]; 3beta-hydroxy-5alpha-cholest-8(14)-en-15-one + reduced adrenodoxin + H+ + O2 -> ? (the substrate is a potential drug for lowering cholesterol in the treatment and/or prevention of coronary artery disease, but it is rapidly metabolized in the liver) [Pettersson 2008]; CYP27A1 catalyzes sterol 27-hydroxylation in many extrahepatic tissues and metabolizes bile acid intermediates in the liver, and vitamin D3 in the kidney [Pikuleva 2008]
Substrates and products in Homo sapiens: 5beta-cholestane-3alpha,7alpha,12alpha-triol + reduced adrenodoxin + O2 -> (25R)-5beta-cholestane-3alpha,7alpha,12alpha,27-tetraol + oxidized adrenodoxin + H2O [Pikuleva 2001]; the regioselectivity of the reaction is determined by residues of the helix F loop, e.g. F207, I211, and F215, substrate regiospecificity of wild-type and mutant enzymes, overview, 3alpha,7alpha,12alpha-trihydroxy-5beta-cholestanoic acid and 3alpha,7alpha,12alpha-trihydroxy-5beta-cholestan-27-al are poor substrates [Pikuleva 2001]; (24S)-3beta-hydroxy-24-methyl-5alpha-cholesta-8(14),22-dien-15-one + reduced adrenodoxin + H+ + O2 -> ? (28-hydroxylation by CYP27A1, enzyme activity assay in presence of adrenodoxin, adrenodoxin reductase and NADPH; product: massspectrometric product analysis, 2 products, overview) [Pettersson 2008]; 3beta-hydroxy-5alpha-cholest-8(14)-en-15-one + reduced adrenodoxin + H+ + O2 -> ? (28-hydroxylation by CYP27A1, enzyme activity assay in presence of adrenodoxin, adrenodoxin reductase and NADPH; product: massspectrometric product analysis, 2 products, overview) [Pettersson 2008]; 7-dehydrocholesterol + 4 reduced adrenodoxin + 2 H+ + 2 O2 -> 25-hydroxy-7-dehydrocholesterol + 26/27-hydroxy-7-dehydrocholesterol + 4 oxidzed adrenodoxin + 2 H2O (product: metabolites detected in serum of a patient with Smith-Lemli-Opitz syndrome. 25-hydroxy-7-dehydrocholesterol activates liver X receptors LXRalpha, LXRbeta and vitamin D receptor and 26/27-hydroxy-7-dehydrocholesterol induces activation of LXRalpha and LXRbeta, although the activities of both compounds on LXRs are weak. 26/27-Hydroxy-7-dehydrocholesterol is (3S,25S)-cholesta-5,7-diene-3,26-diol or (3S,25R)-cholesta-5,7-diene-3,26-diol) [Endo-Umeda 2013]; beta-sitosterol + reduced adrenodoxin + O2 -> 26-hydroxy-beta-sitosterol + 29-hydroxy-beta-sitosterol + oxidized adrenodoxin + H2O [Ehrhardt 2016]; cholesterol + reduced adrenodoxin + O2 -> 26-hydroxycholesterol + oxidized adrenodoxin + H2O [Ehrhardt 2016]; ergosterol + reduced adrenodoxin + O2 -> 24-hydroxyergosterol + 26-hydroxyergosterol + 28-hydroxyergosterol + oxidized adrenodoxin + H2O [Ehrhardt 2016]; human CYP27A1 catalyzes hydroxylation of beta-sitosterol and ergosterol, CYP27A1 catalyzes the 26-hydroxylation of cholesterol to form the physiologically active product 26-hydroxycholesterol. CYP27A1 is also able to accept other steroids with structural similarity to cholesterol as substrates such as vitamin D3 and its precursor 7-dehydrocholesterol. NMR spectroscopic product analysis [Ehrhardt 2016]
Cofactors in Homo sapiens: NAD+ [Okuda 1983]; adrenodoxin (required) [Pikuleva 2001]; NADPH [Pikuleva 2001, Pettersson 2008]; adrenodoxin [Ehrhardt 2016, Voegeli 2013]; NADPH (dependent on) [Voegeli 2013]
Activators (+) in Homo sapiens: endogenous and pharmacological glucocorticoids may have a strong impact on several aspects of cholesterol homeostasis and other processes related to CYP27A1-mediated metabolism [Tang 2008]
Inhibitors (-) in Homo sapiens: 1,10-phenanthroline [Okuda 1983]; Isobutyramide [Okuda 1983]; product inhibition [Okuda 1983]
Ki in Homo sapiens: 2 mM for Isobutyramide [Okuda 1983]
KM in Homo sapiens: 0.0047 mM for 3beta-hydroxy-5alpha-cholest-8(14)-en-15-one (pH 7.4, 37°C) [Pettersson 2008]; 0.017 mM for (24S)-3beta-hydroxy-24-methyl-5alpha-cholesta-8(14),22-dien-15-one (pH 7.4, 37°C) [Pettersson 2008]
kcat in Homo sapiens: 0.0183 s-1 for (24S)-3beta-hydroxy-24-methyl-5alpha-cholesta-8(14),22-dien-15-one (pH 7.4, 37°C, kcat for the conversion of (24S)-3beta-hydroxy-methyl-5alpha-cholesta-8(14),22-dien-15-one into side chain oxygenated products) [Pettersson 2008]; 0.073 s-1 for 3beta-hydroxy-5alpha-cholest-8(14)-en-15-one (pH 7.4, 37°C, kcat for the conversion of (24S)-3beta-hydroxy-methyl-5alpha-cholesta-8(14),22-dien-15-one into side chain oxygenated products) [Pettersson 2008]
kcat/KM in Homo sapiens: 0.001 mM-1 s-1 for 3beta-hydroxy-5alpha-cholest-8(14)-en-15-one (pH 7.4, 37°C) [Pettersson 2008]; 0.0157 mM-1 s-1 for (24S)-3beta-hydroxy-24-methyl-5alpha-cholesta-8(14),22-dien-15-one (pH 7.4, 37°C) [Pettersson 2008]
Specific activity in Homo sapiens: 0.672 µmol/min/mg [Okuda 1983]
Function in Homo sapiens: physiological function (CYP27 acts as a cholesterol efflux mediators) [Pou 2008]; physiological function (CYP27A! catalyzes sterol 27-hydroxylation in many extrahepatic tissues and metabolizes bile acid intermediates in the liver, and vitamin D3 in the kidney) [Pikuleva 2008]; cerebrotendinous xanthomatosis, CTX, is a rare autosomal recessive sterol storage disease caused by a mutated sterol 27-hydroxylase CYP27A1 gene [Nozue 2010]; mutations of gene CYP27A1 cause defects in the cholesterol pathway to bile acids that lead to the storage of cholestanol and cholesterol in tendons, lenses and the central nervous system. This disorder is the cause of a clinical syndrome known as cerebrotendinous xanthomatosis, CTX, phenotype, overview [Schneider 2010]; physiological function (the enzyme forms 26-hydroxycholesterolthat acts as an endogenous selective estrogen receptor modulator and has, among multiple other functions, a strong influence on the promotion of estrogen receptor dependent breast cancer, the bone mineralization as well as the cardiovascular system) [Ehrhardt 2016]; malfunction (post-transcriptional silencing of the CYP27A1 gene in human trophoblast reduces the expression of CYP27A1 mRNA by 70%, reduces total bile acids by 2fold, and marinobufagenin levels by 67% when compared with nontreated cells or cells transfected with nontargeting siRNA) [Fedorova 2015]; metabolism (the enzyme initiates the biosynthesis of bile acids, pathway overview) [Fedorova 2015]; physiological function (bioactive steroid marinobufagenin, an endogenous Na/K-ATPase bufadienolide inhibitor that is synthesized by adrenocortical and placental cells, is derived from cholesterol through the traditional steroidogenesis pathway initiated by enzyme CYP11A1, and via the acidic bile acid pathway, which is controlled by enzyme CYP27A1) [Fedorova 2015]; malfunction (CYP27A1 deficiency may upregulate the activity of 11beta-hydroxysteroid dehydrogenase 1, and downregulate the activity of 11beta-hydroxysteroid dehydrogenase 2. In a patient with cerebrotendinous xanthomatosis carrying a loss-of-function mutation in CYP27A1, the plasma concentrations of 27-hydroxycholesterol are dramatically reduced, with enhanced HSD11B1 and diminished HSD11B2 activities) [Voegeli 2013]; physiological function (in the liver, CYP27A1 catalyses the first step of the alternative pathway of bile acid biosynthesis and intermediate reactions in the classical pathway initiated by CYP7A1. In extrahepatic tissues, CYP27A1 plays a role in reverse cholesterol transport because its product 27-hydroxycholesterol is removed and carried to the liver, where it is converted to bile acids. 27-Hydroxycholesterol is a key regulator of cholesterol homeostasis. Sterol 27-hydroxylase (CYP27A1) catalyses the first step in the alternative pathway of bile acid synthesis by hydroxylating cholesterol to 27-hydroxycholesterol, which is a natural ligand for liver X receptor. In vitro agonist treatment of liver X receptor downregulates the activity of 11beta-hydroxysteroid dehydrogenase 1, HSD11B1, that is involved in regulation of intracellular availability of glucocorticoids) [Voegeli 2013]
Expression in Homo sapiens: up-regulated (dexamethasone increases CYP27A1-mediated enzyme activity in HepG2 cells by CYP27A1 promoter activity more than 4fold as compared with untreated cells, mediated by glucocorticoid receptor alpha, glucocorticoid receptor alpha-antagonist mifepristone almost completely abolishes the dexamethasone-induced effect on the CYP27A1 promoter activity) [Tang 2008]; up-regulated (ritonavir increases CYP27 expression in in differentiated THP-1 macrophages, but not in undifferentiated monocytes) [Pou 2008]
Localisation in Homo sapiens: mitochondrion [Pikuleva 2001, Schneider 2010, Ehrhardt 2016, Fedorova 2015, Voegeli 2013]; microsome [Pettersson 2008]; mitochondrial membrane (membrane topology of CYP27A1, mapping of interacting peptides in the enzyme sequence, overview) [Pikuleva 2008]
Source tissue in Homo sapiens: liver [Okuda 1983, Pettersson 2008, Pikuleva 2008, Fedorova 2015, Voegeli 2013]; HEK-293 cell [Pettersson 2008]; Hep-G2 cell [Pettersson 2008, Tang 2008]; macrophage [Pou 2008]; THP-1 cell [Pou 2008]; central nervous system [Schneider 2010]; lens [Schneider 2010]; tendon [Schneider 2010]; enterocyte [Ehrhardt 2016]; adrenal gland [Fedorova 2015]; adrenocortical cell [Fedorova 2015]; JEG-3 cell [Fedorova 2015]; placenta [Fedorova 2015]; trophoblast [Fedorova 2015]
Variants in Homo sapiens: F207A/I211A/F215A (site-directed mutagenesis, the mutant shows altered substrate regiospecificity compared to the wild-type enzyme) [Pikuleva 2001]; F207K (site-directed mutagenesis, the mutant shows altered substrate regiospecificity compared to the wild-type enzyme) [Pikuleva 2001]; F207K/I211K/F215K (site-directed mutagenesis, nearly no expression of the mutant in Escherichia coli) [Pikuleva 2001]; F215A (site-directed mutagenesis, the mutant shows altered substrate regiospecificity compared to the wild-type enzyme) [Pikuleva 2001]; F215K (site-directed mutagenesis, the mutant shows altered substrate regiospecificity compared to the wild-type enzyme) [Pikuleva 2001]; I211K (site-directed mutagenesis, the mutant shows altered substrate regiospecificity compared to the wild-type enzyme) [Pikuleva 2001]; I211K/F215K (site-directed mutagenesis, the mutant shows altered substrate regiospecificity compared to the wild-type enzyme) [Pikuleva 2001]; expression and subcellular distribution of the P450 27A1 mutants, overview [Pikuleva 2001]; W235A (site-directed mutagenesis, the mutant is partly expressed as cytosolic enzyme, the mutant shows altered substrate regiospecificity compared to the wild-type enzyme) [Pikuleva 2001]; Y238A (site-directed mutagenesis, the mutant is partly expressed as cytosolic enzyme, the mutant shows altered substrate regiospecificity compared to the wild-type enzyme) [Pikuleva 2001]; naturally occuring mutations in the CYP27A1 gene cause cerebrotendinous xanthomatosis, CTX. One of two Japanese patients is a compound heterozygote for Arg104Gln in exon 2 and Arg441Gln in exon 8, the other patient is a compound heterozygote for Arg441Trp in exon 8 and a second mutation not identified [Nozue 2010]; R104/R441QQ (naturally occuring mutations, cause cerebrotendinous xanthomatosis) [Nozue 2010]; R441W (naturally occuring mutation, involved in cerebrotendinous xanthomatosis) [Nozue 2010]; naturally occuring mutations in the CYP27A1 gene cause cerebrotendinous xanthomatosis, CTX. A German patient is a compound heterozygote carrying two mutations both located in exon 8, phenotypes, overview. One mutation is a novel four nucleotide deletion, c.1330-1333delTTCC, that results in a frameshift and the occurrence of a premature stop codon leading to the formation of a truncated protein of 448 amino acids. The other mutation, previously reported, is a C - > T transition, c.c.1381C-T, that converts the glutamine codon at position 461 into a termination codon, p.Q461X [Schneider 2010]
Variants in Homo sapiens: silencing of gene CYP27A1 by targeting siRNA [Fedorova 2015]
Subunits in Homo sapiens: the region between helices F and G, the F-G loop, is proposed to contribute to membrane binding in microsomal P450s [Pikuleva 2001]
pH optimum in Homo sapiens: 10.6 [Okuda 1983]; 7.4 (assay at) [Pikuleva 2001, Pettersson 2008]
pH range in Homo sapiens: 8.3-11.2 (pH 8.3: about 20% of activity maximum, pH 11.2: about 60% of activity maximum) [Okuda 1983]
Temperature optimum in Homo sapiens: 22 °C (assay at room temperature) [Pikuleva 2001]; 37 °C (assay at) [Pettersson 2008]; 30 °C (assay at) [Ehrhardt 2016]
Cloning in Homo sapiens: expression of wild-type and mutant enzymes in Escherichia coli [Pikuleva 2001]; expression analysis [Pou 2008]; gene CYP27A1, DNA and amino acid sequence determination and analysis, genotyping, overview [Nozue 2010]; gene CYP27A1, DNA and amino acid sequence determination and genomic analysis, genotyping [Schneider 2010]; gene CYP27A1, recombinant expression of His-tagged enzyme in Bacillus megaterium [Ehrhardt 2016]; gene CYP27A1, quantitative real-time PCR enzyme expression analysis [Fedorova 2015]
Purification in Homo sapiens: recombinant wild-type and mutant enzymes from Escherichia coli [Pikuleva 2001]; recombinant His-tagged enzyme from Bacillus megaterium [Ehrhardt 2016]
Application in Homo sapiens: medicine (7-dehydrocholesterol is catabolized by isoform CYP27A1 to metabolites that act as selective liver X receptor LXR modulators. Metabolites detected in serum of a patient with Smith-Lemli-Opitz syndrome are 25-hydroxy-7-dehydrocholesterol which activates liver X receptors LXRalpha, LXRbeta and vitamin D receptor and 26/27-hydroxy-7-dehydrocholesterol which induces activation of LXRalpha and LXRbeta, although the activities of both compounds on LXRs are weak) [Endo-Umeda 2013]; medicine (the endogenous steroidal Na/K-ATPase inhibitor, marinobufagenin, is synthesized in mammalian placenta and adrenal cortex from cholesterol through the novel acidic bile acid pathway, role of marinobufagenin in highly prevalent human cardiovascular diseases) [Fedorova 2015]
Names used in Homo sapiens: cytochrome P450 27A [Pikuleva 2001]; P450 27A1 [Pikuleva 2001]; CYP27A1 [Pettersson 2008, Tang 2008, Pikuleva 2008, Schneider 2010, Endo-Umeda 2013, Ehrhardt 2016, Fedorova 2015, Voegeli 2013]; sterol 27-hydroxylase [Tang 2008, Pou 2008, Nozue 2010, Schneider 2010, Voegeli 2013]; CYP27 [Pou 2008]; cholesterol hydroxylase [Pikuleva 2008]

References:
[Masui 1966] Masui, T.; Herman, R.; Staple, E. The oxidation of 5-beta-cholestane-3-alpha, 7-alpha, 12-alpha, 26-tetraol to 5-beta-cholestane-3-alpha, 7-alpha, 12-alpha-triol-26-oic acid via 5-beta-cholestane-3-alpha, 7-alpha, 12-alpha-triol-26-al by rat liver (1966), Biochim. Biophys. Acta, 117, 266-268.
[Okuda 1968a] Okuda, K.; Takigawa, N. Separation of 5-beta-cholestane-3-alpha,7-alpha,12-alpha,26-tetrol oxidoreductase, and acetaldehyde-NAD oxidoreductase from the soluble fraction of rat liver by gel filtration (1968), Biochem. Biophys. Res. Commun., 33, 788-793.
[Okuda 1983] Okuda, A.; Okuda, K. Physiological function and kinetic mechanism of human liver alcohol dehydrogenase as 5beta-cholestane-3alpha,7alpha,12alpha,26-tetrol dehydrogenase (1983), J. Biol. Chem., 258, 2899-2905.
[Okuda 1968b] Okuda, K.; Hoshita, N. Oxidation of 5-beta-cholestane-3alpha,7alpha, 12alpha-triol by rat-liver mitochondria (1968), Biochim. Biophys. Acta, 164, 381-388.
[Taniguchi 1973] Taniguchi, S.; Hoshita, N.; Okuda, K. Enzymatic characteristics of CO-sensitive 26-hydroxylase system for 5beta-cholestane-3alpha,7alpha 12alpha-triol in rat-liver mitochondria and its intramitochondrial localization (1973), Eur. J. Biochem., 40, 607-617.
[Okuda 1977a] Okuda, K.; Weber, P.; Ullrich, V. Photochemical action spectrum of the co-inhibited 5beta-cholestane-3alpha,7alpha,12alpha-triol 26-hydroxylase system (1977), Biochem. Biophys. Res. Commun., 74, 1071-1076.
[Okuda 1977b] Okuda, K.; Ruf, H.H.; Ullrich, V. Spectral evidence for a liver mitochondrial cytochrome P450 involved in bile acid metabolism (1977), Hoppe-Seyler's Z. Physiol. Chem., 358, 689-694.
[Sato 1977] Sato, R.; Atsuta, Y.; Imai, Y.; Taniguchi, S.; Okuda, K. Hepatic mitochondrial cytochrome P-450: isolation and functional characterization (1977), Proc. Natl. Acad. Sci. USA, 74, 5477-5481.
[Atsuta 1982] Atsuta, Y.; Okuda, K. Partial purification and characterization of 5beta-cholestane-3alpha,7alpha,12alpha-triol and 5beta-cholestane-3alpha,7alpha-diol 27-monooxygenase (1982), J. Lipid Res., 23, 345-351.
[Okuda 1988] Okuda, K.; Masumoto, O.; Ohyama, Y. Purification and characterization of 5beta-cholestane-3alpha,7alpha,12alpha-triol 27-hydroxylase from female rat liver mitochondria (1988), J. Biol. Chem., 263, 18138-18142.
[Thompson 1985] Thompson, S.L.; Krisans, S.K. Evidence for peroxisomal hydroxylase activity in rat liver (1985), Biochem. Biophys. Res. Commun., 130, 708-716.
[Hansson 1981] Hansson, R.; Holmberg, I.; Wikvall, K. 25-Hydroxylation vitamin D3 and side chain hydroxylations of 5beta-cholestane-3alpha,7alpha,12 alpha-triol by purified rabbit and rat liver microsomal cytochromes P-450 (1981), J. Biol. Chem., 256, 4345-4349.
[Atsuta 1978] Atsuta, Y.; Okuda, K. Isolation of rat liver mitochondrial ferredoxin and its reductase active in the 5beta-cholestane-3alpha,7alpha,12alpha-triol 26 hydroxylase (1978), J. Biol. Chem., 253, 4653-4658.
[Ohyama 1991] Ohyama, Y.; Masumoto, O.; Usui, E.; Okuda, K. Multi-functional property of rat liver mitochondrial cytochrome P-450 (1991), J. Biochem., 109, 389-393.
[Akiyoshi-Shibata 1991] Akiyoshi-Shibata, M.; Usui, E.; Sakaki, T.; Yabusaki, Y.; Noshiro, M.; Okuda, K.; Ohkawa, H. Expression of rat liver vitamin D3 25-hydroxylase cDNA in Saccharomyces cerevisiae (1991), FEBS Lett., 280, 367-370.
[Usui 1990] Usui, E.; Noshiro, M.; Ohyama, Y.; Okuda, K. Unique property of liver mitochondrial P450 to catalyze the two physiologically important reactions involved in both cholesterol catabolism and vitamin D activation (1990), FEBS Lett., 274, 175-177.
[Pikuleva 2001] Pikuleva, I.A.; Puchkaev, A.; Bjoerkhem, I. Putative helix F contributes to regioselectivity of hydroxylation in mitochondrial cytochrome P450 27A (2001), Biochemistry, 40, 7621-7629.
[Pettersson 2008] Pettersson, H.; Norlin, M.; Andersson, U.; Pikuleva, I.; Bjoerkhem, I.; Misharin, A.; Wikvall, K. Metabolism of a novel side chain modified DELTA8(14)-15-ketosterol, a potential cholesterol lowering drug: 28-hydroxylation by CYP27A1 (2008), Biochim. Biophys. Acta, 1781, 383-390.
[Tang 2008] Tang, W.; Norlin, M.; Wikvall, K. Glucocorticoid receptor-mediated upregulation of human CYP27A1, a potential anti-atherogenic enzyme (2008), Biochim. Biophys. Acta, 1781, 718-723.
[Pou 2008] Pou, J.; Rebollo, A.; Roglans, N.; Sanchez, R.M.; Vazquez-Carrera, M.; Laguna, J.C.; Pedro-Botet, J.; Alegret, M. Ritonavir increases CD36, ABCA1 and CYP27 expression in THP-1 macrophages (2008), Exp. Biol. Med., 233, 1572-1582.
[Pikuleva 2008] Pikuleva, I.A.; Mast, N.; Liao, W.L.; Turko, I.V. Studies of membrane topology of mitochondrial cholesterol hydroxylases CYPs 27A1 and 11A1 (2008), Lipids, 43, 1127-1132.
[Gilardi 2009] Gilardi, F.; Viviani, B.; Galmozzi, A.; Boraso, M.; Bartesaghi, S.; Torri, A.; Caruso, D.; Crestani, M.; Marinovich, M.; de Fabiani, E. Expression of sterol 27-hydroxylase in glial cells and its regulation by liver X receptor signaling (2009), Neuroscience, 164, 530-540.
[Nozue 2010] Nozue, T.; Higashikata, T.; Inazu, A.; Kawashiri, M.A.; Nohara, A.; Kobayashi, J.; Koizumi, J.; Yamagishi, M.; Mabuchi, H. Identification of a novel missense mutation in the sterol 27-hydroxylase gene in two Japanese patients with cerebrotendinous xanthomatosis (2010), Intern. Med., 49, 1127-1131.
[Schneider 2010] Schneider, H.; Lingesleben, A.; Vogel, H.P.; Garuti, R.; Calandra, S. A novel mutation in the sterol 27-hydroxylase gene of a woman with autosomal recessive cerebrotendinous xanthomatosis (2010), Orphanet J. Rare Dis., 5, 27.
[Endo-Umeda 2013] Endo-Umeda, K.; Yasuda, K.; Sugita, K.; Honda, A.; Ohta, M.; Ishikawa, M.; Hashimoto, Y.; Sakaki, T.; Makishima, M. 7-Dehydrocholesterol metabolites produced by sterol 27-hydroxylase (CYP27A1) modulate liver X receptor activity (2013), J. Steroid Biochem. Mol. Biol., 140, 7-16.
[Ehrhardt 2016] Ehrhardt, M.; Gerber, A.; Zapp, J.; Hannemann, F.; Bernhardt, R. Human CYP27A1 catalyzes hydroxylation of beta-sitosterol and ergosterol (2016), Biol. Chem., 397, 513-518.
[Fedorova 2015] Fedorova, O.V.; Zernetkina, V.I.; Shilova, V.Y.; Grigorova, Y.N.; Juhasz, O.; Wei, W.; Marshall, C.A.; Lakatta, E.G.; Bagrov, A.Y. Synthesis of an endogenous steroidal Na pump inhibitor marinobufagenin, implicated in human cardiovascular diseases, is initiated by CYP27A1 via bile acid pathway (2015), Circ. Cardiovasc. Genet., 8, 736-745.
[Voegeli 2013] Voegeli, I.; Jung, H.H.; Dick, B.; Erickson, S.K.; Escher, R.; Funder, J.W.; Frey, F.J.; Escher, G. Evidence for a role of sterol 27-hydroxylase in glucocorticoid metabolism in vivo (2013), J. Endocrinol., 219, 119-129.